The Junctophilin (JP) Family (TC 8.A.110)
=========================================

Transporter Classification Database family. Class 8: Accessory Factors Involved in Transport; subclass 8.A: Auxiliary transport proteins.

The Junctophilin (JP) Family

Junctophilins contribute to the formation of junctional membrane complexes (JMCs) which link the plasma membrane with the endoplasmic or sarcoplasmic reticulum in excitable cells. They provide a structural foundation for functional cross-talk between the cell surface and intracellular calcium release channels. JPH1 contributes to the construction of the skeletal muscle triad by linking the t-tubule (transverse-tubule) and SR (sarcoplasmic reticulum) membranes.

Close physical association of CaV1.1 L-type calcium channels (LTCCs) at the sarcolemmal junctional membrane (JM) with ryanodine receptors (RyRs) of the sarcoplasmic reticulum (SR) is crucial for excitation-contraction coupling (ECC) in skeletal muscle (Nakada et al. 2018). Junctophilin 1 (JP1) and JP2 stabilize the JM by bridging the sarcolemmal and SR membranes. JPs recruit LTCCs to the JM through physical interaction and ensure robust ECC at triads in skeletal muscle (Barone et al. 2015). Thus, the physical binding between LTCC and a JP is essential for contraction of striated muscles (Nakada and Yamada 2022).